Operon: ohrB->ykzN operon
Species: Bacillus subtilis 168
Database: SubtiWiki

Genes in order:
1. ohrB (BSU_13160): unknown
2. ykzN (BSU_13169): unknown

Sigma factor: sigB
